MNXR157338: Fatty Acid Beta Oxidation (C14:1->C14:1Oh), Mitochondrial

Reaction: (7Z)-tetradecenoyl-CoA (MNXM1102104) + FAD (MNXM1364149) + H2O (WATER) = FADH2 (MNXM1105762) + 2 H(+) (MNXM1) + 3-Hydroxy Tetradecenoyl-7 Coenzyme A (MNXM744444)
Mass and charge balanced.

The same reaction in each source database:
- BiGG FAOXC141C141OHm (Fatty Acid Beta Oxidation (C14:1->C14:1Oh), Mitochondrial): Flavin adenine dinucleotide reduced + 3-Hydroxy Tetradecenoyl-7 Coenzyme A = Flavin adenine dinucleotide oxidized + H2O H2O + 7-Tetradecenoyl Coenzyme A
